The Membrane Protein MLC1 (MLC1) Family (TC 9.B.129)
====================================================

Transporter Classification Database family. Class 9: Incompletely Characterized Transport Systems; subclass 9.B: Putative transport proteins.

The Membrane Protein MLC1 (MLC1) Family Defects in MLC1 are a cause of leukoencephalopathy megalencephalic with subcortical cysts type 1 (MLC1). MLC1 is a syndrome of cerebral leukoencephalopathy and megalencephaly characterized by ataxia, spasticity, seizures, delay in motor development and mild mental retardation. The brain appears swollen on magnetic resonance imaging, with diffuse white-matter abnormalities and the invariable presence of subcortical cysts in frontal and temporal lobes. MLC1 interacts structurally and functionally with several ion/water channels and transporters and ion channel accessory proteins (Brignone et al. 2015). MLC1 mutations cause MLC1and brain channelopathies.